Nos1 (MGI:MGI:97360)
GO-CAM causal activity model. Organism: Mus musculus.

Annotated activities:
- Nos1 acts causally upstream of or within striated muscle contraction [mutant phenotype: PMID 16537391]
- Nos1 acts causally upstream of or within positive regulation of transcription by RNA polymerase II [mutant phenotype: PMID 12834919]
- Nos1 acts causally upstream of or within peptidyl-cysteine S-nitrosylation [direct assay: PMID 17293453]
- Nos1 acts causally upstream of or within negative regulation of potassium ion transport [mutant phenotype: PMID 12074580]
- Nos1 acts causally upstream of or within negative regulation of hydrolase activity [mutant phenotype: PMID 12074580]
- Nos1 acts causally upstream of or within regulation of sodium ion transport [mutant phenotype: PMID 12074580]
- Nos1 acts causally upstream of or within negative regulation of calcium ion transport [mutant phenotype: PMID 12074580]
- Nos1 acts causally upstream of or within xenobiotic catabolic process [mutant phenotype: PMID 11158245]
Other statements:
- Nos1 (located in membrane raft (part of brain)) [direct assay: PMID 10037495]
- Nos1 (located in mitochondrion) [sequence orthology: PMID 16537391]
- Nos1 (located in synapse) [direct assay: PMID 10995443]